Glycolysis in Cereibacter sphaeroides (strain ATCC 17025 / ATH 2.4.3) (Rhodobacter sphaeroides)

Class: Carbohydrate degradation

Sub-pathway: D-glyceraldehyde 3-phosphate and glycerone phosphate from D-glucose
Step 2 of 4: Glucose-6-phosphate isomerase, gene pgi (Rsph17025_1776), UniProt A4WTF5, EC 5.3.1.9
  alpha-D-glucose 6-phosphate = beta-D-fructose 6-phosphate [RHEA:11816]
  Location: Cytoplasm
  Function: Catalyzes the reversible isomerization of glucose-6-phosphate to fructose-6-phosphate.
  Evidence for the pathway: by sequence model

Sub-pathway: pyruvate from D-glyceraldehyde 3-phosphate
Step 2 of 5: Phosphoglycerate kinase, gene pgk (Rsph17025_1097), UniProt A4WRI4, EC 2.7.2.3
  (2R)-3-phosphoglycerate + ATP = (2R)-3-phospho-glyceroyl phosphate + ADP [RHEA:14801]
  Location: Cytoplasm
  Evidence for the pathway: by sequence model
Step 3 of 5: 2,3-bisphosphoglycerate-independent phosphoglycerate mutase, gene gpmI (Rsph17025_2981), UniProt A4WWV3, EC 5.4.2.12
  (2R)-2-phosphoglycerate = (2R)-3-phosphoglycerate [RHEA:15901]
  Cofactors: Mn(2+)
  Evidence for the pathway: by sequence model
Step 4 of 5: Enolase, gene eno (Rsph17025_0930), UniProt A4WR18, EC 4.2.1.11
  (2R)-2-phosphoglycerate = phosphoenolpyruvate + H2O [RHEA:10164]
  Cofactors: Mg(2+)
  Location: Cytoplasm. Secreted. Cell surface
  Function: Catalyzes the reversible conversion of 2-phosphoglycerate (2-PG) into phosphoenolpyruvate (PEP). It is essential for the degradation of carbohydrates via glycolysis.
  Evidence for the pathway: by sequence model
